Gla protein precursor (cpd12846) in ModelSEED biochemistry

formula C6H7N2O4R2, charge -1, mass 173.0; SMILES *NC(=O)[C@H](CCC(=O)[O-])NC(*)=O

Synonyms: Peptidyl-glutamate

KEGG C06247

Formed in:
- Vitamin K1 oxide + Gla protein <=> Reduced Vitamin K + Gla protein precursor (rxn06863, EC 6.4.-.-)
- H2O + H+ + Vitamin K1 oxide + Gla protein <=> O2 + CO2 + Phytonadiol + Gla protein precursor (rxn12005, EC 4.1.1.90)
- H2O + H+ + Gla protein + 2,3-Epoxymenaquinone <=> O2 + CO2 + Menaquinol + Gla protein precursor (rxn16837, EC 4.1.1.90)